RHEA:19269: 2-furoate--CoA ligase

Enzyme classification: EC 6.2.1.31, 2-furoate--CoA ligase
Equation: 2-furoate + ATP + CoA = 2-furoyl-CoA + AMP + diphosphate
Left side:
- 2-furoate: CHEBI:16739; formula C5H3O3, charge -1; SMILES O=C([O-])c1ccco1
- ATP [ATP(4−)]: CHEBI:30616; formula C10H12N5O13P3, charge -4; SMILES Nc1ncnc2c1ncn2[C@@H]1O[C@H](COP(=O)([O-])OP(=O)([O-])OP(=O)([O-])[O-])[C@@H](O)[C@H]1O
- CoA [coenzyme A(4−)]: CHEBI:57287; formula C21H32N7O16P3S, charge -4; SMILES CC(C)(COP(=O)([O-])OP(=O)([O-])OC[C@H]1O[C@@H](n2cnc3c(N)ncnc32)[C@H](O)[C@@H]1OP(=O)([O-])[O-])[C@@H](O)C(=O)NCCC(=O)NCCS
Right side:
- 2-furoyl-CoA [2-furoyl-CoA(4−)]: CHEBI:57333; formula C26H34N7O18P3S, charge -4; SMILES CC(C)(COP(=O)([O-])OP(=O)([O-])OC[C@H]1O[C@@H](n2cnc3c(N)ncnc32)[C@H](O)[C@@H]1OP(=O)([O-])[O-])[C@@H](O)C(=O)NCCC(=O)NCCSC(=O)c1ccco1
- AMP [adenosine 5'-monophosphate(2−)]: CHEBI:456215; formula C10H12N5O7P, charge -2; SMILES Nc1ncnc2c1ncn2[C@@H]1O[C@H](COP(=O)([O-])[O-])[C@@H](O)[C@H]1O
- diphosphate [diphosphate(3−)]: CHEBI:33019; formula HO7P2, charge -3; SMILES O=P([O-])([O-])OP(=O)([O-])O
Reaction SMILES (left to right): O=C([O-])C1=CC=CO1.NC1=NC=NC2=C1N=CN2[C@@H]1O[C@H](COP(=O)([O-])OP(=O)([O-])OP(=O)([O-])[O-])[C@@H](O)[C@H]1O.CC(C)(COP(=O)([O-])OP(=O)([O-])OC[C@H]1O[C@@H](N2C=NC3=C2N=CN=C3N)[C@H](O)[C@@H]1OP(=O)([O-])[O-])[C@@H](O)C(=O)NCCC(=O)NCCS>>CC(C)(COP(=O)([O-])OP(=O)([O-])OC[C@H]1O[C@@H](N2C=NC3=C2N=CN=C3N)[C@H](O)[C@@H]1OP(=O)([O-])[O-])[C@@H](O)C(=O)NCCC(=O)NCCSC(=O)C1=CC=CO1.NC1=NC=NC2=C1N=CN2[C@@H]1O[C@H](COP(=O)([O-])[O-])[C@@H](O)[C@H]1O.O=P([O-])([O-])OP(=O)([O-])O
Status: approved, chemically balanced.
Gene Ontology function: GO:0047541 2-furoate-CoA ligase activity
Cross-references: MetaCyc 2-FUROATE--COA-LIGASE-RXN; KEGG R02986
Specific form of: a carboxylate + ATP + CoA = an acyl-CoA + AMP + diphosphate (RHEA:24336)

Literature: PMID:16347977
